Organism: Neocamarosporium betae PS-13
Core enzymes: chimeric TS

Genes, in cluster order
- btcD (BBE36499.1): 2OG-Fe(II)-dependent dioxygenase BtcD
- btcC (BBE36500.1): cytochrome P450 monooxygenase BtcC
- btcB (BBE36501.1): cytochrome P450 monooxygenase BtcB
- btcA (BBE36502.1): terpene synthase BtcA

References: doi:10.1016/j.tetlet.2018.02.022

The cluster makes betaestacins (FunBGCs FBGC00115).